ampelopsin
Homo sapiens, Comparative Toxicogenomics Database, MeSH C106407

Ampelopsin results in decreased activity of protein:
- SPHK1 (PMID 22251058)

Ampelopsin results in decreased expression of protein:
- SPHK1 (PMID 22251058)
